EC 4.2.1, Hydro-lyases (SABIO-RK enzyme)
Class: Lyases > Carbon-oxygen lyases > Hydro-lyases

Reactions measured:
- 2 Cyanide + Homocystine <-> Homocysteine + Thiocyanate + alpha-Amino-gamma-cyanobutanoate
- H2O + 2-Aminomuconate <-> NH3 + (Z)-5-Oxohex-2-enedioate
- H2O + Glutaconyl-1-CoA <-> 2-Hydroxyglutaryl-CoA
- H2O + 2-Succinylbenzoate <-> 2-Succinyl-6-hydroxy-2,4-cyclohexadiene-1-carboxylate
- H2O + 2-Oxohept-3-enedioate <-> 4-Hydroxy-2-oxo-heptandioate
- H2O + 2-Oxohept-3-enedioate <-> 2,4-Dihydroxyhept-2-enedioate
- 4-Hydroxyphenylacetonitrile <-> 4-Hydroxyphenylacetaldoxime
- 4-Carboxy-4-hydroxy-2-oxoadipate <-> H2O + 4-Carboxy-2-hydroxy-cis,cis-muconate
- 4-Hydroxy-4-methyl-2-oxoglutarate <-> H2O + 4-Carboxy-2-oxo-4-pentanoate
- H2O + 3alpha,7alpha-Dihydroxy-5beta-cholest-24-enoyl-CoA <-> 3alpha,7alpha,24-Trihydroxy-5beta-cholestanoyl-CoA
- 3alpha,7alpha,12alpha,24-Tetrahydroxy-5beta-cholestanoyl-CoA <-> H2O + 3alpha,7alpha,12alpha-Trihydroxy-5beta-cholest-24-enoyl-CoA
- H2O + 2-Hydroxyhepta-2,4-dienedioate <-> 4-Hydroxy-2-ketopimelate
- Pyruvate + Salicylaldehyde <-> trans-O-Hydroxybenzylidenepyruvate
- Acetaldehyde <-> H2O + Acetylene
- H2O + E-Phenylitaconyl-CoA <-> (Hydroxymethylphenyl)succinyl-CoA
- H2O + Cyclohex-1-ene-1-carboxyl-CoA <-> 2-Hydroxycyclohexane-1-carboxyl-CoA
- H2O + 6-Carboxyhex-2-enoyl-CoA <-> 3-Hydroxypimeloyl-CoA
- H2O + 6-Hydroxycyclohex-1-enecarbonyl-CoA <-> 2,6-Dihydroxycyclohexane-1-carboxyl-CoA
- H2O + Perillyl-CoA <-> 2-Hydroxy-4-isopropenylcyclohexane-1-carboxyl-CoA
- 2-Dehydro-3-deoxy-D-gluconate <-> Pyruvate + D-Glyceraldehyde